Pathway figure: Tandem repeat variation near the HIC1 promoter predicts outcome of oxaliplatin-based chemotherapy in patients with metastatic colorectal cancer
Paper: Tandem repeat variation near the HIC1 promoter predicts outcome of oxaliplatin-based chemotherapy in patients with metastatic colorectal cancer. Satoshi Okazaki, et al. Cancer. ;123(22):4506-4514. PMC5673544, F1
Automatic matches of the figure's words to Homo sapiens gene names (unchecked): SIRT1, XPA, XPC, ERCC1

Caption: The single-strand break induced by UV or platinum drugs (a) is recognized by damage-sensor molecules, such as XPC, followed by the binding of several other proteins, such as TFIIH, XPA, and RPA. TFIIH unwinds the DNA duplex, whereas XPA verifies the DNA damage by binding to the chemically altered nucleotides (b). Then, XPA allows for the binding of a complex of nucleases (ERCC1/XPF), which is directed to the damaged strand by RPA to create an incision 5’ to the lesion. After the 5’ incision, RPA recruits a nuclease (XPG), which makes an incision on the 3’ side of the damaged lesion (c). Following this process, DNA polymerase synthesizes new DNA to replace the damage (d). XPA is deacetylated by SIRT1, leading to NER promotion by facilitating its interaction with RPA.
